MNXR158889: HMR 9613

Reaction: 4-aminobutanoate (MNXM192) [side 1] + 2 Na(+) (MNXM27) [side 1] + chloride (MNXM735978) [side 1] = 4-aminobutanoate (MNXM192) [side 2] + 2 Na(+) (MNXM27) [side 2] + chloride (MNXM735978) [side 2]
Mass and charge balanced. Transport between compartments.
Compounds:
- 4-aminobutanoate (MNXM192; chebi:59888), C4H9NO2, charge 0, SMILES [NH3+]CCCC(=O)[O-]
- Na(+) (MNXM27; chebi:29101), Na, charge 1, SMILES [Na+]
- chloride (MNXM735978; chebi:17996), Cl, charge -1, SMILES [Cl-]

The same reaction in each source database:
- BiGG HMR_9613 (HMR 9613): 4-Aminobutanoate [cytosol] + Chloride [cytosol] + 2 Sodium [cytosol] = 4-Aminobutanoate [extracellular] + Chloride [extracellular] + 2 Sodium [extracellular]
- Rhea 70687: 4-aminobutanoate(out) + chloride(out) + 2 Na(+)(out) = 4-aminobutanoate(in) + chloride(in) + 2 Na(+)(in)
- VMH HMR_9613: 2 Sodium [extracellular] + 4-Aminobutanoate [extracellular] + Chloride [extracellular] => 2 Sodium [cytosol] + 4-Aminobutanoate [cytosol] + Chloride [cytosol]
